FBXO44-mediated degradation of RGS2 via CUL4B/DDB1 complex (Human)
Organism: Homo sapiens
Type: Gene Ontology causal activity model

Activities in causal order:
1. ubiquitin ligase complex scaffold activity, enabled by protein-containing complex (made of CUL4B, DDB1) [direct assay: PMID 25970626]
   occurs in: nucleus [PMID 25970626]
   part of: proteasome-mediated ubiquitin-dependent protein catabolic process [PMID 25970626]
   directly positively regulates (+) step 2 (FBXO44 ubiquitin-like ligase-substrate adaptor activity) [direct assay: PMID 25970626]
2. ubiquitin-like ligase-substrate adaptor activity, enabled by FBXO44 [direct assay: PMID 25970626]
   input: RGS2 [PMID 25970626]
   occurs in: nucleus [PMID 23086937]
   part of: proteasome-mediated ubiquitin-dependent protein catabolic process [PMID 25970626]
   provides input for step 3 (RBX1 ubiquitin protein ligase activity) [direct assay: PMID 25970626]
3. ubiquitin protein ligase activity, enabled by RBX1 [direct assay: PMID 11027288]
   input: RGS2 [PMID 25970626]
   occurs in: nucleus [PMID 11027288]
   part of: proteasome-mediated ubiquitin-dependent protein catabolic process [PMID 29779948]
   directly negatively regulates (-) step 4 (RGS2 GTPase activator activity) [direct assay: PMID 11027288]
4. GTPase activator activity, enabled by RGS2 [mutant phenotype: PMID 19478087]
   occurs in: nucleus [PMID 11278586]
   part of: regulation of G protein-coupled receptor signaling pathway [PMID 10747990]

Gene products: CUL4B, DDB1, FBXO44, RBX1, RGS2